Pathway figure: p53, CDK substrates, CDK inhibitors, and cyclins—regulation of the cell-cycle
Paper: p53 and Myofibroblast Apoptosis in Organ Fibrosis. Kealan McElhinney, et al. Int J Mol Sci. 2023 Apr;24(7). PMC10095465, F2

Caption: p53, CDK substrates, CDK inhibitors, and cyclins—regulation of the cell-cycle. (1) G1-S checkpoint. (2) G2-M checkpoint. (3) Spindle checkpoint. p53 can also stimulate intrinsic apoptotic signaling pathways through stimulation of BAX expression and inhibition of BCL-2 expression.
